MetaCyc pathway class: Geranylgeranyl Diphosphate Biosynthesis

ModelSEED biochemistry holds 25 reactions in this class.

Broader classes: Polyprenyl Biosynthesis; Diterpenoid Biosynthesis; Cofactor, Prosthetic Group, Electron Carrier, and Vitamin Biosynthesis; Terpenoid Biosynthesis; Secondary Metabolite Biosynthesis

Pathways whose reactions all fall in this class (7):
- geranyl diphosphate biosynthesis (1 reactions)
- geranylgeranyl diphosphate biosynthesis (1 reactions)
- methylerythritol phosphate pathway I (15 reactions)
- mevalonate pathway I (8 reactions)
- superpathway of geranylgeranyl diphosphate biosynthesis II (via MEP) (18 reactions)
- superpathway of geranylgeranyldiphosphate biosynthesis I (via mevalonate) (11 reactions)
- trans, trans-farnesyl diphosphate biosynthesis (3 reactions)